dePillis2007 - Chemotherapy for tumors An analysis of the dynamics and a study of quadratic and linear optimal controls (BioModels MODEL2001160001)

Abstract We investigate a mathematical model of tumor–immune interactions with chemotherapy, and strategies for optimally administering treatment. In this paper we analyze the dynamics of this model, characterize the optimal controls related to drug therapy, and discuss numerical results of the optimal strategies. The form of the model allows us to test and compare various optimal control strategies, including a quadratic control, a linear control, and a state-constraint. We establish the existence of the optimal control, and solve for the control in both the quadratic and linear case. In the linear control case, we show that we cannot rule out the possibility of a singular control. An interesting aspect of this paper is that we provide a graphical representation of regions on which the singular control is optimal. 2006 Elsevier Inc. All rights reserved.
Publication: Chemotherapy for tumors: an analysis of the dynamics and a study of quadratic and linear optimal controls. | de Pillis LG, Gu W, Fister KR, Head T, Maples K, Murugan A, Neal T, Yoshida K | Mathematical biosciences , 9/ 2007 , Volume 209 , Issue 1 , pages: 292-315 , PubMed ID: 17306310 | Department of Mathematics, Harvey Mudd College, Claremont, CA 91711, United States. [e-mail removed] | We investigate a mathematical model of tumor-immune interactions with chemotherapy, and strategies for optimally administering treatment. In this paper we analyze the dynamics of this model, characterize the optimal controls related to drug therapy, and discuss numerical results of the optimal strategies. The form of the model allows us to test and compare various optimal control strategies, including a quadratic control, a linear control, and a state-constraint. We establish the existence of the optimal control, and solve for the control in both the quadratic and linear case. In the linear control case, we show that we cannot rule out the possibility of a singular control. An interesting aspect of this paper is that we provide a graphical representation of regions on which the singular control is optimal.

Format: SBML (L2V4)

Annotations: isDescribedBy (1 statement); PubMed 17306310; hasTaxon (1 statement); Taxonomy Homo sapiens; hasProperty (1 statement); Mathematical Modelling Ontology Ordinary differential equation model; isDerivedFrom (1 statement); isPropertyOf (1 statement); Mathematical Modelling Ontology Ordinary differential equation model